Target: PKD1L1
Organism: Homo sapiens
Identifier: Q8TDX9
Protein name: Polycystin-1-like protein 1

Regulation collected from pathway and interaction resources:
1. AR (Androgen receptor) regulates transcription of PKD1L1 [HTRIdb; PMID 20610535]

Intercellular roles and location: cell surface, ion channel, transmembrane, transporter